Relations of Homo sapiens MIR3689D2 in Comparative Toxicogenomics Database, through Pathway Commons

MIR3689D2 is affected by Lactic Acid [PMID 30851411].